Meis2 (Meis homeobox 2)
Mus musculus, TRRUST v2

Content: regulatory links found by sentence-based text mining and checked by hand

Activated targets (2):
- Cdh1 (cadherin 1): PMID 21746878
- Pax6 (paired box 6): PMID 12183364

Targets reported both ways (1):
- Cdkn2b (cyclin dependent kinase inhibitor 2B): PMID 21746878

Targets, direction not stated (3):
- Egr2 (early growth response 2): PMID 18787068
- Krt19 (keratin 19): PMID 20808819
- Tgfbr2 (transforming growth factor, beta receptor II): PMID 22028617
